AMP biosynthesis via de novo pathway in Mycobacterium tuberculosis (strain ATCC 25618 / H37Rv)

Class: Purine metabolism

Sub-pathway: AMP from IMP
Step 1 of 2: Adenylosuccinate synthetase, gene purA (Rv0357c), UniProt P9WHN3, EC 6.3.4.4
  IMP + L-aspartate + GTP = N(6)-(1,2-dicarboxyethyl)-AMP + GDP + phosphate + 2 H(+) [RHEA:15753]
  Cofactors: Mg(2+)
  Location: Cytoplasm
  Function: Plays an important role in the de novo pathway of purine nucleotide biosynthesis. Catalyzes the first committed step in the biosynthesis of AMP from IMP.
  Evidence for the pathway: by sequence model
